EC 1.17.4.2, ribonucleoside-triphosphate reductase (SABIO-RK enzyme)
Other names: 2'-deoxyribonucleoside-triphosphate:thioredoxin-disulfide 2'-oxidoreductase; ribonucleotide reductase; 2'-deoxyribonucleoside-triphosphate:oxidized-thioredoxin 2'-oxidoreductase
Class: Oxidoreductases > Acting on -CH(2) groups > With a disulfide as acceptor

Reactions measured:
- H2O + Oxidized thioredoxin + Deoxynucleoside triphosphate <-> Reduced thioredoxin + NTP
- H2O + Oxidized thioredoxin + dCDP <-> CDP + Reduced thioredoxin
- H2O + Oxidized thioredoxin + dCTP <-> CTP + Reduced thioredoxin
- H2O + Oxidized thioredoxin + dUTP <-> UTP + Reduced thioredoxin
- H2O + dATP + Oxidized thioredoxin <-> ATP + Reduced thioredoxin
- H2O + Oxidized thioredoxin + dGTP <-> GTP + Reduced thioredoxin
- CTP + Dihydrolipoate <-> H2O + dCTP + Lipoate
- CDP + Dihydrolipoate <-> H2O + dCDP + Lipoate
- CMP + Dihydrolipoate <-> H2O + dCMP + Lipoate
- GTP + Dihydrolipoate <-> H2O + dGTP + Lipoate
- ATP + 1,4-Dithiothreitol <-> H2O + dATP + Oxidized dithiothreitol